L-lysine biosynthesis via DAP pathway in Nostoc sp. (strain PCC 7120 / SAG 25.82 / UTEX 2576)

Class: Amino-acid biosynthesis

Sub-pathway: (S)-tetrahydrodipicolinate from L-aspartate
Step 3 of 4: 4-hydroxy-tetrahydrodipicolinate synthase, gene dapA (all3679), UniProt Q8YQY1, EC 4.3.3.7
  L-aspartate 4-semialdehyde + pyruvate = (2S,4S)-4-hydroxy-2,3,4,5-tetrahydrodipicolinate + H2O + H(+) [RHEA:34171]
  Location: Cytoplasm
  Evidence for the pathway: by sequence model
Step 4 of 4: 4-hydroxy-tetrahydrodipicolinate reductase, gene dapB (alr2542), UniProt Q8YU19, EC 1.17.1.8
  (S)-2,3,4,5-tetrahydrodipicolinate + NAD(+) + H2O = (2S,4S)-4-hydroxy-2,3,4,5-tetrahydrodipicolinate + NADH + H(+) [RHEA:35323]
  (S)-2,3,4,5-tetrahydrodipicolinate + NADP(+) + H2O = (2S,4S)-4-hydroxy-2,3,4,5-tetrahydrodipicolinate + NADPH + H(+) [RHEA:35331]
  Location: Cytoplasm
  Evidence for the pathway: by sequence model

Sub-pathway: LL-2,6-diaminopimelate from (S)-tetrahydrodipicolinate (aminotransferase route)
Step 1 of 1: LL-diaminopimelate aminotransferase 1, gene dapL1 (alr5103), UniProt Q8YM38, EC 2.6.1.83
  (2S,6S)-2,6-diaminopimelate + 2-oxoglutarate = (S)-2,3,4,5-tetrahydrodipicolinate + L-glutamate + H2O + H(+) [RHEA:23988]
  Cofactors: pyridoxal 5'-phosphate
  Function: Involved in the synthesis of meso-diaminopimelate (m-DAP or DL-DAP), required for both lysine and peptidoglycan biosynthesis. Catalyzes the direct conversion of tetrahydrodipicolinate to LL-diaminopimelate.
  Evidence for the pathway: by sequence model
Step 1 of 1: LL-diaminopimelate aminotransferase 2, gene dapL2 (all4327), UniProt Q8YP73, EC 2.6.1.83
  (2S,6S)-2,6-diaminopimelate + 2-oxoglutarate = (S)-2,3,4,5-tetrahydrodipicolinate + L-glutamate + H2O + H(+) [RHEA:23988]
  Cofactors: pyridoxal 5'-phosphate
  Function: Involved in the synthesis of meso-diaminopimelate (m-DAP or DL-DAP), required for both lysine and peptidoglycan biosynthesis. Catalyzes the direct conversion of tetrahydrodipicolinate to LL-diaminopimelate.
  Evidence for the pathway: by sequence model

Sub-pathway: DL-2,6-diaminopimelate from LL-2,6-diaminopimelate
Step 1 of 1: Diaminopimelate epimerase 1, gene dapF1 (alr2048), UniProt Q8YVD0, EC 5.1.1.7
  (2S,6S)-2,6-diaminopimelate = meso-2,6-diaminopimelate [RHEA:15393]
  Location: Cytoplasm
  Evidence for the pathway: by sequence model
Step 1 of 1: Diaminopimelate epimerase 2, gene dapF2 (alr4841), UniProt P54897, EC 5.1.1.7
  (2S,6S)-2,6-diaminopimelate = meso-2,6-diaminopimelate [RHEA:15393]
  Location: Cytoplasm
  Function: Catalyzes the stereoinversion of LL-2,6-diaminopimelate (L,L-DAP) to meso-diaminopimelate (meso-DAP), a precursor of L-lysine and an essential component of the bacterial peptidoglycan.
  Evidence for the pathway: by sequence model
